MNXR198740: dibenzothiophene monooxygenase

Reaction: FMNH2 + dibenzothiophene + 2 H(+) + O2 = dibenzothiophene 5-oxide + FMN + H2O
Mass and charge balanced.
Compounds:
- FMNH2 (MNXM1107623; chebi:57618), C17H21N4O9P, charge -2, SMILES CC1=C(C)C=C2C(=C1)NC1=C(NC(=O)NC1=O)N2C[C@H](O)[C@H](O)[C@H](O)COP(=O)([O-])[O-]
- dibenzothiophene (MNXM17270; chebi:23681), C12H8S, charge 0, SMILES C1=CC=C2C(=C1)SC1=C2C=CC=C1
- H(+) (MNXM1; mnx:PROTON), H, charge 1, SMILES [H+]
- O2 (MNXM735438; chebi:15379), O2, charge 0, SMILES O=O
- dibenzothiophene 5-oxide (MNXM11363; chebi:23683), C12H8OS, charge 0, SMILES O=S1C2=CC=CC=C2C2=CC=CC=C21
- FMN (MNXM1364147; chebi:17621), C17H21N4O9P, charge 0, SMILES CC1=C(C)C=C2C(=C1)N=C1C(=O)NC(=O)N=C1N2C[C@H](O)[C@H](O)[C@H](O)COP(=O)(O)O
- H2O (WATER; mnx:WATER), H2O, charge 0, SMILES [H]O[H]
EC numbers: 1.14.14.21 (dibenzothiophene monooxygenase)

The same reaction in each source database:
- KEGG R11161: Dibenzothiophene + Reduced FMN + Oxygen <=> Dibenzothiophene-5-oxide + FMN + H2O
- ModelSEED rxn41663: O2 + FMNH2 + Dibenzothiophene = H2O + FMN + DBTO
